Secretion of hydrochloric acid in parietal cells
Organism: Homo sapiens. WikiPathways WP2597.
Classified as: epithelial cell of stomach; epithelial cell; parietal cell; acid-base homeostasis pathway

Gastric parietal cells are stomach epithelial cells. They secrete gastric acid and intrinsic factor. This pathway is primarily based on https://en.wikipedia.org/wiki/Parietal_cell

Steps of the pathway (the order is not curated; it follows the arrows of the diagram):
1. Histamine [extracellular region] stimulates HRH2
2. Gastrin [extracellular region] stimulates CCKBR
3. Acetylcholine [extracellular region] stimulates CHRM1
4. (Carbon dioxide, Water) => (Bicarbonate ion, Hydrogen) (catalysed by Carbonate dehydrase activity (Zinc) (itself stimulated by (HRH2, CHRM1, CCKBR)))
5. Hydrogen + (Potassium, Chloride ion) -> Hydrogen [extracellular region] + Potassium (catalysed by ATP4A)
6. Bicarbonate ion -> Bicarbonate ion [extracellular region]
7. (Chloride ion, Potassium) -> (Potassium, Chloride ion)
8. Chloride ion [extracellular region] -> Chloride ion

Gene products (5): GAST, ATP4A, HRH2, CHRM1, CCKBR

Small molecules: Chloride ion, Acetylcholine, Potassium, Histamine, Carbon dioxide, Water, Bicarbonate ion, Zinc, Hydrogen

Diagram labels: Venous blood; Stomach lumen
References:
- Murakami H et al. (1987) Purification and characterization of human salivary carbonic anhydrase. J Biol Chem. PMID 2433278